Pathway: pyridoxal 5'-phosphate biosynthesis
Organism: Dehalococcoides mccartyi (strain ATCC BAA-2100 / JCM 16839 / KCTC 5957 / BAV1)

Class: Cofactor biosynthesis

Member: Pyridoxal 5'-phosphate synthase subunit PdxS, gene pdxS (DehaBAV1_0362), UniProt A5FS82, EC 4.3.3.6
  aldehydo-D-ribose 5-phosphate + D-glyceraldehyde 3-phosphate + L-glutamine = pyridoxal 5'-phosphate + L-glutamate + phosphate + 3 H2O + H(+) [RHEA:31507]
  Evidence for the pathway: by sequence model
Member: Pyridoxal 5'-phosphate synthase subunit PdxT, gene pdxT (DehaBAV1_0573), UniProt A5FRL6, EC 4.3.3.6, 3.5.1.2
  aldehydo-D-ribose 5-phosphate + D-glyceraldehyde 3-phosphate + L-glutamine = pyridoxal 5'-phosphate + L-glutamate + phosphate + 3 H2O + H(+) [RHEA:31507]
  L-glutamine + H2O = L-glutamate + NH4(+) [RHEA:15889]
  Evidence for the pathway: by sequence model
